Pathway figure: Predicted activation of VEGF signaling after both APAP300 and PHX
Paper: Comparison of Liver Regeneration after Partial Hepatectomy and Acetaminophen-induced Acute Liver Failure: A Global Picture Based on Transcriptome Analysis. Bharat Bhushan, et al. Food Chem Toxicol. ;139:111186-111186. PMC7687355, F4
Text mining of the figure suggests these Homo sapiens genes: CYP4A11, GMNN, FKBP5, ADGRF5, ANGPTL4, HOPX, MCM6, ACKR3, AURKB, MAD2L1, HMGCS2, HMMR

Caption: Ingenuity Pathway Analysis (IPA) of microarray data showing predicted activation of VEGF signaling at 48 hr (vs 0 hr) after (A) APAP 300 and (B) PHX, based on downstream gene expression profile. Positive z-score (absolute z-score > 2 considered as significant) represents predicted activation of upstream regulator based on expression profile of downstream genes. p-values signifies extent of overlap between set of downstream target genes of a upstream regulator in dataset compared to all known downstream target genes of that upstream regulator in the reference genome. (red shapes: upregulated genes; green shapes: downregulated genes with intensity of color reflecting extent of upregulation or downregulation; orange center shape: predicted activation)
